MNXR166844: reaction in the MetaNetX namespace

Reaction: heme b (MNXM249) + H2O2 (MNXM732620) = heme d cis-diol (MNXM738217)
Mass and charge balanced.
Compounds:
- heme b (MNXM249; chebi:60344), C34H30FeN4O4, charge -2, SMILES C=CC1=C(C)C2=CC3=C(C=C)C(C)=C4C=C5C(C)=C(CCC(=O)[O-])C6=[N+]5[Fe-2]5(N7C(=CC1=[N+]25)C(C)=C(CCC(=O)[O-])C7=C6)N43
- H2O2 (MNXM732620; chebi:16240), H2O2, charge 0, SMILES [H]OO[H]
- heme d cis-diol (MNXM738217; chebi:62814), C34H32FeN4O6, charge -2, SMILES C=CC1=C(C)C2=[N+]3C1=CC1=C(C)C(C=C)=C4C=C5[N+]6=C(C=C7C(CCC(=O)[O-])=C(C)C(=C2)N7[Fe-2]36N14)[C@](O)(CCC(=O)[O-])[C@@]5(C)O

The same reaction in each source database:
- Rhea 33231: heme b + H2O2 = heme d cis-diol
